Taurochenodeoxycholic Acid
Rattus norvegicus, Comparative Toxicogenomics Database, MeSH D013655

Taurochenodeoxycholic Acid results in increased expression of protein:
- Abcb11, Abcc2, Abcc3, Slc10a2 (PMID 11672435)
- Tgfb1, Tnf (PMID 8743917)

Effects on cell and tissue processes:
- [Cholic Acid affects bile acid metabolic process] which results in decreased abundance of Taurochenodeoxycholic Acid, in Ileum, Intestinal Mucosa (PMID 35584729)
- [Isoniazid results in increased bile acid metabolic process] which results in increased abundance of Taurochenodeoxycholic Acid, in Liver (PMID 32673658)
- [Tetrachlorodibenzodioxin results in increased bile acid metabolic process] which results in decreased abundance of Taurochenodeoxycholic Acid, in Liver (PMID 28487374)
- [Tetrachlorodibenzodioxin results in increased bile acid metabolic process] which results in increased abundance of Taurochenodeoxycholic Acid, in Serum (PMID 28487374)
- [Tobramycin affects bile acid metabolic process] which results in decreased metabolism of Taurochenodeoxycholic Acid, in Feces (PMID 36074177)
- [Troglitazone results in decreased bile acid secretion] which results in increased abundance of Taurochenodeoxycholic Acid, in Serum (PMID 29146462)
- Taurochenodeoxycholic Acid results in increased cell population proliferation, in Hepatic Stellate Cells, Cells, Cultured (PMID 8743917)
- [Thioacetamide affects regulation of bile acid metabolic process] which results in increased abundance of Taurochenodeoxycholic Acid, in Serum (PMID 26222700)
- [Ethanol affects steroid metabolic process] which results in increased abundance of Taurochenodeoxycholic Acid, in Serum (PMID 38341112)
- wuji wan formula inhibits the reaction [[Ethanol affects steroid metabolic process] which results in increased abundance of Taurochenodeoxycholic Acid], in Serum (PMID 38341112)
- [colistinmethanesulfonic acid affects taurine metabolic process] which results in decreased abundance of Taurochenodeoxycholic Acid, in Liver (PMID 35189178)
- [[Selenium deficiency co-treated with T-2 Toxin] affects taurine metabolic process] which results in increased abundance of Taurochenodeoxycholic Acid, in Heart (PMID 38796086)
